# hsa-miR-503-5p

Organism: Homo sapiens
Source: DIANA-TarBase

Experimentally supported targets (179):
ABCF1, ABCF2, ACSL4, ADORA2B, AKT3, ANAPC1, ANKRD52, ANXA4, AP3D1, ARFIP2, ARID5B, ARMC1, ARMCX1, ASH1L, B4GALT5, BCL2, BCL2L12, BLTP2, BTG2, C1orf52, CACNA2D1, CACUL1, CCND1, CCND2, CD248,
CDCA4, CLASP1, COL6A1, COX10, CPEB2, CREBRF, CRKL, CRYBG1, CYB5R3, DCUN1D1, DHX15, DMXL2, DSE, DUSP2, DYRK1B, EIF2S3, EIF3H, EIF4G1, ELL2, ERLIN2, FBXW7, FGF2, FMNL2, FNDC3A, FNIP2,
FOSL2, FSTL1, G3BP2, GLE1, GPBP1L1, GPCPD1, HERC2, HIPK2, HIVEP2, HLA-DQA1, HMGCS1, HPS3, HTT, HYCC2, IFT70B, IGF1R, ING5, IRF2, IRF2BP2, ISYNA1, JMJD1C, KATNAL1, KCTD10, KIF21A, KIF5B,
KIFAP3, KLF7, KPNA6, KRT18, KTN1, LAMC2, LARP1, LDAF1, LMAN1, LTBP1, LURAP1L, MACF1, MAGED1, MAGI1, MAN1A1, MAT2A, MCL1, METTL4, MOSPD2, N4BP1, NARF, NBPF1, NDUFS1, NFAT5, NFE2L1,
NIN, NLRP1, NOL4L, NSRP1, NUCKS1, NUP210, OPA1, OTUD4, PAM, PDCD4, PIGB, PLEKHA1, PRKAR1A, PRR3, PRRC2C, PXDN, QKI, RAB14, RAI14, RARS1, RASA1, RBM26, RC3H2, RECK, RHBDD1,
RNF138, RRAS2, RRM2B, RTN4, SACM1L, SCAMP2, SEC16A, SECISBP2L, SEPTIN2, SF3B1, SGPP2, SIAH2, SLC15A4, SLC25A3, SMAD7, SMTN, SMURF2, SOX5, SPIDR, SRPRA, SVIP, TFG, TLE4, TLK1, TLN1,
TMEM123, TMTC3, TNRC6A, TRIM44, TSC22D2, TSLIG3A, TTK, TTPAL, TUBB2A, TXLNA, UBA6, UBE2T, UBE4B, UGP2, USP9Y, VCP, VEGFA, VPS13A, VPS72, WEE1, WSB1, WWP2, ZBED5, ZFHX3, ZMAT3,
ZNF142, ZNF282, ZSWIM6, ZW10
